C1b-C1x:C2c+*-*+C1y:C1b-C1x; C1b-C1x:O2b+*-*+C1z:C2b-C1y; C1y-C1z:*-C1x:C1b+C1z+C2y-C1x+C1z+C1y; C2a-C2x:*-C2y:C2y-C1y; C2b-C1y:*-C1x:C1b+C2c-C1x+C2y; C2c-C2y:C1b+*-*+C2x:C1a+C2b-C1a+C1y; C2y-C1y:*-*:C1x+C1y+C2a-C1x+C1z+C2x
KEGG reaction class RC02435 (atom-type changes at the reaction centre, the different atoms and the matched atoms)

Substrate-product pairs
* 9alpha-Copalyl diphosphate / Stemar-13-ene

Reactions
* 9alpha-Copalyl diphosphate <=> Stemar-13-ene + Diphosphate (R09115)
